Reaction: GDP (MNXM1103285) + H(+) (MNXM1) + 2,6-Di-O-alpha-D-mannosyl-1-phosphatidyl-1D-myo-inositol (MNXM743680) = GDP-alpha-D-mannose (MNXM1104188) + 2-O-(alpha-D-Mannosyl)-1-phosphatidyl-1D-myo-inositol (MNXM743679)
Mass and charge balanced.
Compounds:
- GDP (MNXM1103285; chebi:58189), C10H12N5O11P2, charge -3, SMILES NC1=NC2=C(N=CN2[C@@H]2O[C@H](COP(=O)([O-])OP(=O)([O-])[O-])[C@@H](O)[C@H]2O)C(=O)N1
- H(+) (MNXM1; mnx:PROTON), H, charge 1, SMILES [H+]
- 2,6-Di-O-alpha-D-mannosyl-1-phosphatidyl-1D-myo-inositol (MNXM743680; keggC:C21607), C23H37O23P*2, charge 0, SMILES [*]C(=O)OCC(COP(=O)(O)O[C@@H]1[C@H](O[C@H]2O[C@H](CO)[C@@H](O)[C@H](O)[C@@H]2O)[C@H](O)[C@@H](O)[C@H](O)[C@H]1O[C@H]1O[C@H](CO)[C@@H](O)[C@H](O)[C@@H]1O)OC([*])=O
- GDP-alpha-D-mannose (MNXM1104188; chebi:57527), C16H23N5O16P2, charge -2, SMILES NC1=NC2=C(N=CN2[C@@H]2O[C@H](COP(=O)([O-])OP(=O)([O-])O[C@H]3O[C@H](CO)[C@@H](O)[C@H](O)[C@@H]3O)[C@@H](O)[C@H]2O)C(=O)N1
- 2-O-(alpha-D-Mannosyl)-1-phosphatidyl-1D-myo-inositol (MNXM743679; keggC:C21606), C17H27O18P*2, charge 0, SMILES [*]C(=O)OCC(COP(=O)(O)O[C@H]1[C@H](O)[C@@H](O)[C@H](O)[C@@H](O)[C@H]1O[C@H]1O[C@H](CO)[C@@H](O)[C@H](O)[C@@H]1O)OC([*])=O

The same reaction in each source database:
- KEGG: GDP-mannose + 2-O-(alpha-D-Mannosyl)-1-phosphatidyl-1D-myo-inositol <=> GDP + 2,6-Di-O-alpha-D-mannosyl-1-phosphatidyl-1D-myo-inositol

Names: GDP-alpha-D-mannose:2-O-alpha-D-mannosyl-1-phosphatidyl-1D-myo-inositol 6-alpha-D-mannosyltransferase (configuration-retaining); phosphatidyl-myo-inositol dimannoside synthase
EC numbers: 2.4.1.346 (phosphatidyl-myo-inositol dimannoside synthase)
Source identifiers: KEGG R11703
MetaNetX MNXR163444
